# TYK2
Organism: Homo sapiens
Protein name: Non-receptor tyrosine-protein kinase TYK2

Receptors in cell-cell communication lists:
1. IFNAR1 (Interferon alpha/beta receptor 1): listed by Cellinker (via LIANA)
2. IFNAR2 (Interferon alpha/beta receptor 2): listed by Cellinker (via LIANA)
3. IL23R (Interleukin-23 receptor): listed by Cellinker (via LIANA)
4. JAK1 (Tyrosine-protein kinase JAK1): listed by Cellinker (via LIANA)